fenvalerate (part 4 of 4)
Rattus norvegicus, Comparative Toxicogenomics Database, MeSH C017690

- [cypermethrin co-treated with decamethrin co-treated with fenvalerate co-treated with cyhalothrin co-treated with Allethrins] results in decreased expression of TGM1 protein (PMID 34896426)
- [cypermethrin co-treated with decamethrin co-treated with fenvalerate co-treated with cyhalothrin co-treated with Allethrins] results in increased expression of TGOLN2 protein (PMID 34896426)
- 3-methyladenine inhibits the reaction [fenvalerate results in decreased expression of TH protein] (PMID 31734597)
- SB 203580 inhibits the reaction [fenvalerate results in decreased expression of TH protein] (PMID 31734597)
- [Allethrins co-treated with cyhalothrin co-treated with cypermethrin co-treated with decamethrin co-treated with fenvalerate] results in decreased expression of THY1 mRNA (PMID 33051911)
- [cypermethrin co-treated with decamethrin co-treated with fenvalerate co-treated with cyhalothrin co-treated with Allethrins] results in decreased expression of THY1 mRNA (PMID 33396045)
- [cypermethrin co-treated with decamethrin co-treated with fenvalerate co-treated with cyhalothrin co-treated with Allethrins] results in decreased expression of TIGD5 protein (PMID 34896426)
- [Allethrins co-treated with cyhalothrin co-treated with cypermethrin co-treated with decamethrin co-treated with fenvalerate] results in decreased expression of TNP1 mRNA (PMID 33051911)
- [cypermethrin co-treated with decamethrin co-treated with fenvalerate co-treated with cyhalothrin co-treated with Allethrins] results in decreased expression of TNP1 mRNA (PMID 33396045)
- [Allethrins co-treated with cyhalothrin co-treated with cypermethrin co-treated with decamethrin co-treated with fenvalerate] affects the expression of TNP2 mRNA (PMID 33051911)
- [cypermethrin co-treated with decamethrin co-treated with fenvalerate co-treated with cyhalothrin co-treated with Allethrins] affects the expression of TNP2 mRNA (PMID 34896426)
- [cypermethrin co-treated with decamethrin co-treated with fenvalerate co-treated with cyhalothrin co-treated with Allethrins] results in decreased expression of TNP2 mRNA (PMID 33396045)
- [Allethrins co-treated with cyhalothrin co-treated with cypermethrin co-treated with decamethrin co-treated with fenvalerate] affects the expression of TRDMT1 mRNA (PMID 33051911)
- [cypermethrin co-treated with decamethrin co-treated with fenvalerate co-treated with cyhalothrin co-treated with Allethrins] affects the expression of TRDMT1 mRNA (PMID 34896426)
- [cypermethrin co-treated with decamethrin co-treated with fenvalerate co-treated with cyhalothrin co-treated with Allethrins] results in decreased expression of TRDMT1 mRNA (PMID 33396045)
- [fenvalerate co-treated with Allethrins co-treated with cypermethrin co-treated with decamethrin co-treated with cyhalothrin] results in decreased expression of TRDMT1 mRNA (PMID 36053783)
- [cypermethrin co-treated with decamethrin co-treated with fenvalerate co-treated with cyhalothrin co-treated with Allethrins] results in decreased expression of TRIM35 protein (PMID 34896426)
- [cypermethrin co-treated with decamethrin co-treated with fenvalerate co-treated with cyhalothrin co-treated with Allethrins] results in decreased expression of TRPA1 protein (PMID 34896426)
- [cypermethrin co-treated with decamethrin co-treated with fenvalerate co-treated with cyhalothrin co-treated with Allethrins] results in decreased expression of TRPC1 protein (PMID 34896426)
- [cypermethrin co-treated with decamethrin co-treated with fenvalerate co-treated with cyhalothrin co-treated with Allethrins] results in decreased expression of TRPC3 protein (PMID 34896426)
- [cypermethrin co-treated with decamethrin co-treated with fenvalerate co-treated with cyhalothrin co-treated with Allethrins] results in decreased expression of TRPC4 protein (PMID 34896426)
- [cypermethrin co-treated with decamethrin co-treated with fenvalerate co-treated with cyhalothrin co-treated with Allethrins] results in increased expression of TRPM2 mRNA (PMID 33396045, 34896426)
- [cypermethrin co-treated with decamethrin co-treated with fenvalerate co-treated with cyhalothrin co-treated with Allethrins] results in increased expression of TSHB protein (PMID 34896426)
- [Allethrins co-treated with cyhalothrin co-treated with cypermethrin co-treated with decamethrin co-treated with fenvalerate] affects the expression of TSPO mRNA (PMID 33051911)
- [cypermethrin co-treated with decamethrin co-treated with fenvalerate co-treated with cyhalothrin co-treated with Allethrins] affects the expression of TSPO mRNA (PMID 34896426)
- [cypermethrin co-treated with decamethrin co-treated with fenvalerate co-treated with cyhalothrin co-treated with Allethrins] results in increased expression of TSPO mRNA (PMID 33396045)
- [fenvalerate co-treated with Allethrins co-treated with cypermethrin co-treated with decamethrin co-treated with cyhalothrin] results in decreased expression of TSPO mRNA (PMID 36053783)
- [cypermethrin co-treated with decamethrin co-treated with fenvalerate co-treated with cyhalothrin co-treated with Allethrins] results in decreased expression of UNC13B protein (PMID 34896426)
- [cypermethrin co-treated with decamethrin co-treated with fenvalerate co-treated with cyhalothrin co-treated with Allethrins] results in decreased expression of UNC5D protein (PMID 34896426)
- [cypermethrin co-treated with decamethrin co-treated with fenvalerate co-treated with cyhalothrin co-treated with Allethrins] results in decreased expression of USP4 protein (PMID 34896426)
- [cypermethrin co-treated with decamethrin co-treated with fenvalerate co-treated with cyhalothrin co-treated with Allethrins] results in decreased expression of VAV1 protein (PMID 34896426)
- [cypermethrin co-treated with decamethrin co-treated with fenvalerate co-treated with cyhalothrin co-treated with Allethrins] results in decreased expression of VEPH1 protein (PMID 34896426)
- [Allethrins co-treated with cyhalothrin co-treated with cypermethrin co-treated with decamethrin co-treated with fenvalerate] affects the expression of VIM mRNA (PMID 33051911)
- [cypermethrin co-treated with decamethrin co-treated with fenvalerate co-treated with cyhalothrin co-treated with Allethrins] results in decreased expression of VIM mRNA (PMID 34896426)
- [cypermethrin co-treated with decamethrin co-treated with fenvalerate co-treated with cyhalothrin co-treated with Allethrins] results in increased expression of VIM mRNA (PMID 33396045)
- [cypermethrin co-treated with decamethrin co-treated with fenvalerate co-treated with cyhalothrin co-treated with Allethrins] results in decreased expression of WASHC2 protein (PMID 34896426)
- [cypermethrin co-treated with decamethrin co-treated with fenvalerate co-treated with cyhalothrin co-treated with Allethrins] results in decreased expression of WDR26 protein (PMID 34896426)
- [cypermethrin co-treated with decamethrin co-treated with fenvalerate co-treated with cyhalothrin co-treated with Allethrins] results in decreased expression of WDR81 protein (PMID 34896426)
- [cypermethrin co-treated with decamethrin co-treated with fenvalerate co-treated with cyhalothrin co-treated with Allethrins] results in decreased expression of WNT1 mRNA (PMID 33396045)
- [Allethrins co-treated with cyhalothrin co-treated with cypermethrin co-treated with decamethrin co-treated with fenvalerate] results in increased expression of WNT4 mRNA (PMID 33051911)
- [cypermethrin co-treated with decamethrin co-treated with fenvalerate co-treated with cyhalothrin co-treated with Allethrins] results in increased expression of WNT4 mRNA (PMID 33396045)
- [cypermethrin co-treated with decamethrin co-treated with fenvalerate co-treated with cyhalothrin co-treated with Allethrins] results in decreased expression of WT1 mRNA (PMID 34896426)
- [fenvalerate co-treated with Allethrins co-treated with cypermethrin co-treated with decamethrin co-treated with cyhalothrin] results in increased expression of WT1 mRNA (PMID 36053783)
- [Allethrins co-treated with cyhalothrin co-treated with cypermethrin co-treated with decamethrin co-treated with fenvalerate] results in decreased expression of YBX2 mRNA (PMID 33051911)
- [cypermethrin co-treated with decamethrin co-treated with fenvalerate co-treated with cyhalothrin co-treated with Allethrins] affects the expression of YBX2 mRNA (PMID 33396045, 34896426)
- [fenvalerate co-treated with Allethrins co-treated with cypermethrin co-treated with decamethrin co-treated with cyhalothrin] results in decreased expression of YBX2 mRNA (PMID 36053783)
- [Allethrins co-treated with cyhalothrin co-treated with cypermethrin co-treated with decamethrin co-treated with fenvalerate] affects the expression of ZBTB16 mRNA (PMID 33051911)
- [cypermethrin co-treated with decamethrin co-treated with fenvalerate co-treated with cyhalothrin co-treated with Allethrins] results in increased expression of ZBTB16 mRNA (PMID 33396045)
- [cypermethrin co-treated with decamethrin co-treated with fenvalerate co-treated with cyhalothrin co-treated with Allethrins] results in decreased expression of ZNF148 protein (PMID 34896426)
- [cypermethrin co-treated with decamethrin co-treated with fenvalerate co-treated with cyhalothrin co-treated with Allethrins] results in decreased expression of ZNF335 protein (PMID 34896426)

Effects on cell and tissue processes:
- [cypermethrin co-treated with decamethrin co-treated with fenvalerate co-treated with cyhalothrin co-treated with Allethrins] results in decreased 3beta-hydroxysteroid dehydrogenase activity, in Testis (PMID 33396045, 34896426)
- [fenvalerate co-treated with Allethrins co-treated with cypermethrin co-treated with decamethrin co-treated with cyhalothrin] results in decreased 3beta-hydroxysteroid dehydrogenase activity, in Testis (PMID 36053783)
- [cypermethrin co-treated with decamethrin co-treated with fenvalerate co-treated with cyhalothrin co-treated with Allethrins] results in decreased acrosome reaction, in Spermatozoa (PMID 33396045)
- [cypermethrin co-treated with decamethrin co-treated with fenvalerate co-treated with cyhalothrin co-treated with Allethrins] results in decreased acrosome reaction, in Acrosome (PMID 34896426)
- [cypermethrin co-treated with decamethrin co-treated with fenvalerate co-treated with cyhalothrin co-treated with Allethrins] affects alkaline phosphatase activity, in Serum (PMID 35678313)
- [cypermethrin co-treated with decamethrin co-treated with fenvalerate co-treated with cyhalothrin co-treated with Allethrins] results in increased alkaline phosphatase activity, in Serum (PMID 33396045)
- fenvalerate results in increased apoptotic chromosome condensation, in CA1 Region, Hippocampal, Cell Nucleus (PMID 32693020)
- fenvalerate results in increased apoptotic process, in Hepatocytes, Cell Line, Transformed (PMID 30307764)
- PS1145 inhibits the reaction [fenvalerate results in increased apoptotic process], in Hepatocytes, Cell Line, Transformed (PMID 30307764)
- [cypermethrin co-treated with decamethrin co-treated with fenvalerate co-treated with cyhalothrin co-treated with Allethrins] affects catalase activity, in Testis (PMID 33396045)
- [cypermethrin co-treated with decamethrin co-treated with fenvalerate co-treated with cyhalothrin co-treated with Allethrins] affects catalase activity, in Epididymis (PMID 33396045)
- [cypermethrin co-treated with decamethrin co-treated with fenvalerate co-treated with cyhalothrin co-treated with Allethrins] affects catalase activity, in Prostate (PMID 33396045)
- [cypermethrin co-treated with decamethrin co-treated with fenvalerate co-treated with cyhalothrin co-treated with Allethrins] affects catalase activity, in Liver (PMID 33396045)
- [cypermethrin co-treated with decamethrin co-treated with fenvalerate co-treated with cyhalothrin co-treated with Allethrins] affects catalase activity, in Kidney (PMID 33396045)
- [[cypermethrin co-treated with decamethrin co-treated with fenvalerate co-treated with cyhalothrin co-treated with Allethrins] affects catalase activity] which results in decreased activity of CAT protein, in Testis (PMID 33396045)
- [[cypermethrin co-treated with decamethrin co-treated with fenvalerate co-treated with cyhalothrin co-treated with Allethrins] affects catalase activity] which results in increased activity of CAT protein, in Epididymis (PMID 33396045)
- [[cypermethrin co-treated with decamethrin co-treated with fenvalerate co-treated with cyhalothrin co-treated with Allethrins] affects catalase activity] which results in increased activity of CAT protein, in Prostate (PMID 33396045)
- [[cypermethrin co-treated with decamethrin co-treated with fenvalerate co-treated with cyhalothrin co-treated with Allethrins] affects catalase activity] which results in increased activity of CAT protein, in Liver (PMID 33396045)
- [[cypermethrin co-treated with decamethrin co-treated with fenvalerate co-treated with cyhalothrin co-treated with Allethrins] affects catalase activity] which results in increased activity of CAT protein, in Kidney (PMID 33396045)
- 1-naphthylacetylspermine inhibits the reaction [fenvalerate results in increased cell death], in Neurons, Cells, Cultured (PMID 26961610)
- Dizocilpine Maleate inhibits the reaction [fenvalerate results in increased cell death], in Neurons, Cells, Cultured (PMID 26961610)
- fenvalerate results in increased cell death, in Neurons, Cells, Cultured (PMID 26961610)
- fenvalerate results in decreased cell population proliferation, in CA1 Region, Hippocampal, Neurons (PMID 32693020)
- 1,2-bis(2-aminophenoxy)ethane-N,N,N',N'-tetraacetic acid inhibits the reaction [fenvalerate results in increased cellular calcium ion homeostasis], in Hepatocytes, Cell Line, Transformed, Intracellular Space (PMID 30307764)
- fenvalerate results in increased cellular calcium ion homeostasis, in Hepatocytes, Cell Line, Transformed, Intracellular Space (PMID 30307764)
- [cypermethrin co-treated with decamethrin co-treated with fenvalerate co-treated with cyhalothrin co-treated with Allethrins] affects cholesterol metabolic process, in Serum (PMID 35678313)
- [[cypermethrin co-treated with decamethrin co-treated with fenvalerate co-treated with cyhalothrin co-treated with Allethrins] affects cholesterol metabolic process] which affects the abundance of Cholesterol, in Serum (PMID 35678313)
- [[cypermethrin co-treated with decamethrin co-treated with fenvalerate co-treated with cyhalothrin co-treated with Allethrins] affects cholesterol metabolic process] which affects the abundance of Cholesterol, VLDL, in Serum (PMID 35678313)
- 3-methyladenine inhibits the reaction [[fenvalerate affects dopamine metabolic process] which results in decreased secretion of Dopamine], in PC12 Cells (PMID 31734597)
- fenvalerate affects dopamine metabolic process, in PC12 Cells (PMID 31734597)
- [fenvalerate affects dopamine metabolic process] which results in decreased secretion of Dopamine, in PC12 Cells (PMID 31734597)
- [cypermethrin co-treated with decamethrin co-treated with fenvalerate co-treated with cyhalothrin co-treated with Allethrins] results in decreased estradiol 17-beta-dehydrogenase activity, in Testis (PMID 34896426)
- [cypermethrin co-treated with decamethrin co-treated with fenvalerate co-treated with cyhalothrin co-treated with Allethrins] affects glutathione peroxidase activity, in Prostate (PMID 35678313)
- [cypermethrin co-treated with decamethrin co-treated with fenvalerate co-treated with cyhalothrin co-treated with Allethrins] results in increased glutathione peroxidase activity, in Lung (PMID 33396045, 35678313)
- [cypermethrin co-treated with decamethrin co-treated with fenvalerate co-treated with cyhalothrin co-treated with Allethrins] results in increased glutathione peroxidase activity, in Kidney (PMID 33396045, 35678313)
- [cypermethrin co-treated with decamethrin co-treated with fenvalerate co-treated with cyhalothrin co-treated with Allethrins] results in increased glutathione peroxidase activity, in Testis (PMID 35678313)
- [cypermethrin co-treated with decamethrin co-treated with fenvalerate co-treated with cyhalothrin co-treated with Allethrins] results in increased glutathione peroxidase activity, in Liver (PMID 35678313)
- [cypermethrin co-treated with decamethrin co-treated with fenvalerate co-treated with cyhalothrin co-treated with Allethrins] affects glutathione transferase activity, in Testis (PMID 33396045)
- [cypermethrin co-treated with decamethrin co-treated with fenvalerate co-treated with cyhalothrin co-treated with Allethrins] affects glutathione transferase activity, in Prostate (PMID 33396045)
- [cypermethrin co-treated with decamethrin co-treated with fenvalerate co-treated with cyhalothrin co-treated with Allethrins] results in increased glutathione transferase activity, in Epididymis (PMID 33396045)
- [cypermethrin co-treated with decamethrin co-treated with fenvalerate co-treated with cyhalothrin co-treated with Allethrins] results in increased glutathione transferase activity, in Liver (PMID 33396045)
- [cypermethrin co-treated with decamethrin co-treated with fenvalerate co-treated with cyhalothrin co-treated with Allethrins] affects lactate dehydrogenase activity, in Serum (PMID 35678313)
- [cypermethrin co-treated with decamethrin co-treated with fenvalerate co-treated with cyhalothrin co-treated with Allethrins] affects L-aspartate:2-oxoglutarate aminotransferase activity, in Serum (PMID 35678313)
- [cypermethrin co-treated with decamethrin co-treated with fenvalerate co-treated with cyhalothrin co-treated with Allethrins] results in increased L-aspartate:2-oxoglutarate aminotransferase activity, in Serum (PMID 33396045)
- fenvalerate affects learning (PMID 32693020)
- [cypermethrin co-treated with decamethrin co-treated with fenvalerate co-treated with cyhalothrin co-treated with Allethrins] affects lipid catabolic process, in Epididymis (PMID 33396045)
- [cypermethrin co-treated with decamethrin co-treated with fenvalerate co-treated with cyhalothrin co-treated with Allethrins] affects lipid catabolic process, in Prostate (PMID 33396045, 35678313)
- [cypermethrin co-treated with decamethrin co-treated with fenvalerate co-treated with cyhalothrin co-treated with Allethrins] affects lipid catabolic process, in Testis (PMID 35678313)
- [cypermethrin co-treated with decamethrin co-treated with fenvalerate co-treated with cyhalothrin co-treated with Allethrins] affects lipid catabolic process, in Liver (PMID 35678313)
- [cypermethrin co-treated with decamethrin co-treated with fenvalerate co-treated with cyhalothrin co-treated with Allethrins] affects lipid catabolic process, in Lung (PMID 35678313)
- [cypermethrin co-treated with decamethrin co-treated with fenvalerate co-treated with cyhalothrin co-treated with Allethrins] affects lipid catabolic process, in Kidney (PMID 35678313)
- [[cypermethrin co-treated with decamethrin co-treated with fenvalerate co-treated with cyhalothrin co-treated with Allethrins] affects lipid catabolic process] which results in increased abundance of Malondialdehyde, in Epididymis (PMID 33396045)
- [[cypermethrin co-treated with decamethrin co-treated with fenvalerate co-treated with cyhalothrin co-treated with Allethrins] affects lipid catabolic process] which results in increased abundance of Malondialdehyde, in Prostate (PMID 33396045, 35678313)
- [[cypermethrin co-treated with decamethrin co-treated with fenvalerate co-treated with cyhalothrin co-treated with Allethrins] affects lipid catabolic process] which results in increased abundance of Malondialdehyde, in Testis (PMID 35678313)
- [[cypermethrin co-treated with decamethrin co-treated with fenvalerate co-treated with cyhalothrin co-treated with Allethrins] affects lipid catabolic process] which results in increased abundance of Malondialdehyde, in Liver (PMID 35678313)
- [[cypermethrin co-treated with decamethrin co-treated with fenvalerate co-treated with cyhalothrin co-treated with Allethrins] affects lipid catabolic process] which results in increased abundance of Malondialdehyde, in Lung (PMID 35678313)
- [[cypermethrin co-treated with decamethrin co-treated with fenvalerate co-treated with cyhalothrin co-treated with Allethrins] affects lipid catabolic process] which results in increased abundance of Malondialdehyde, in Kidney (PMID 35678313)
- fenvalerate affects lipid catabolic process, in Liver (PMID 30307764)
- [fenvalerate affects lipid catabolic process] which results in increased abundance of Malondialdehyde, in Liver (PMID 30307764)
- fenvalerate affects memory (PMID 32693020)
- fenvalerate results in increased mitochondrial depolarization, in Hepatocytes, Cell Line, Transformed, Mitochondria (PMID 30307764)
- fenvalerate results in increased necrotic cell death, in Hepatocytes, Cell Line, Transformed (PMID 30307764)
- PS1145 inhibits the reaction [fenvalerate results in increased necrotic cell death], in Hepatocytes, Cell Line, Transformed (PMID 30307764)
- fenvalerate results in increased negative regulation of testosterone secretion, in Serum (PMID 31524104)
- [cypermethrin co-treated with decamethrin co-treated with fenvalerate co-treated with cyhalothrin co-treated with Allethrins] affects nitric oxide metabolic process, in Testis (PMID 35678313)
- [cypermethrin co-treated with decamethrin co-treated with fenvalerate co-treated with cyhalothrin co-treated with Allethrins] affects nitric oxide metabolic process, in Prostate (PMID 35678313)
- [cypermethrin co-treated with decamethrin co-treated with fenvalerate co-treated with cyhalothrin co-treated with Allethrins] affects nitric oxide metabolic process, in Liver (PMID 35678313)
- [cypermethrin co-treated with decamethrin co-treated with fenvalerate co-treated with cyhalothrin co-treated with Allethrins] affects nitric oxide metabolic process, in Lung (PMID 35678313)
- [cypermethrin co-treated with decamethrin co-treated with fenvalerate co-treated with cyhalothrin co-treated with Allethrins] affects nitric oxide metabolic process, in Kidney (PMID 35678313)
- [[cypermethrin co-treated with decamethrin co-treated with fenvalerate co-treated with cyhalothrin co-treated with Allethrins] affects nitric oxide metabolic process] which results in increased abundance of Nitric Oxide, in Testis (PMID 35678313)
- [[cypermethrin co-treated with decamethrin co-treated with fenvalerate co-treated with cyhalothrin co-treated with Allethrins] affects nitric oxide metabolic process] which results in increased abundance of Nitric Oxide, in Prostate (PMID 35678313)
- [[cypermethrin co-treated with decamethrin co-treated with fenvalerate co-treated with cyhalothrin co-treated with Allethrins] affects nitric oxide metabolic process] which results in increased abundance of Nitric Oxide, in Liver (PMID 35678313)
- [[cypermethrin co-treated with decamethrin co-treated with fenvalerate co-treated with cyhalothrin co-treated with Allethrins] affects nitric oxide metabolic process] which results in increased abundance of Nitric Oxide, in Lung (PMID 35678313)
- [[cypermethrin co-treated with decamethrin co-treated with fenvalerate co-treated with cyhalothrin co-treated with Allethrins] affects nitric oxide metabolic process] which results in increased abundance of Nitric Oxide, in Kidney (PMID 35678313)
- fenvalerate results in increased positive regulation of apoptotic process, in Testis (PMID 31524104)
- 3-methyladenine inhibits the reaction [fenvalerate results in increased protein lipidation], in PC12 Cells (PMID 31734597)
- fenvalerate results in increased protein lipidation, in PC12 Cells (PMID 31734597)
- SB 203580 inhibits the reaction [fenvalerate results in increased protein lipidation], in PC12 Cells (PMID 31734597)
- CAT protein inhibits the reaction [[fenvalerate affects reactive oxygen species metabolic process] which results in increased abundance of Reactive Oxygen Species], in Hepatocytes, Cell Line, Transformed (PMID 30307764)
- fenvalerate affects reactive oxygen species metabolic process, in Hepatocytes, Cell Line, Transformed (PMID 30307764)
- [fenvalerate affects reactive oxygen species metabolic process] which results in increased abundance of Reactive Oxygen Species, in Hepatocytes, Cell Line, Transformed (PMID 30307764)
- PS1145 inhibits the reaction [[fenvalerate affects reactive oxygen species metabolic process] which results in increased abundance of Reactive Oxygen Species], in Hepatocytes, Cell Line, Transformed (PMID 30307764)
- fenvalerate results in decreased regulation of animal organ morphogenesis, in Seminiferous Tubules (PMID 31524104)
- fenvalerate results in increased release of cytochrome c from mitochondria, in Hepatocytes, Cell Line, Transformed, Mitochondria (PMID 30307764)
- [cypermethrin co-treated with decamethrin co-treated with fenvalerate co-treated with cyhalothrin co-treated with Allethrins] affects spermatogenesis, in Epididymis, Spermatozoa (PMID 34896426)
- fenvalerate affects spermatogenesis, in Spermatozoa (PMID 33656234)
- [fenvalerate affects spermatogenesis] which affects sperm flagellum, in Spermatozoa (PMID 33656234)
- fenvalerate results in decreased spermatogenesis, in Seminiferous Tubules (PMID 31524104)
- [cypermethrin co-treated with decamethrin co-treated with fenvalerate co-treated with cyhalothrin co-treated with Allethrins] results in decreased sperm capacitation, in Spermatozoa (PMID 33396045, 34896426)
- [cypermethrin co-treated with decamethrin co-treated with fenvalerate co-treated with cyhalothrin co-treated with Allethrins] results in increased superoxide dismutase activity, in Liver (PMID 35678313)
- [cypermethrin co-treated with decamethrin co-treated with fenvalerate co-treated with cyhalothrin co-treated with Allethrins] results in increased superoxide dismutase activity, in Kidney (PMID 35678313)
- [cypermethrin co-treated with decamethrin co-treated with fenvalerate co-treated with cyhalothrin co-treated with Allethrins] results in increased superoxide dismutase activity, in Prostate (PMID 35678313)
- [cypermethrin co-treated with decamethrin co-treated with fenvalerate co-treated with cyhalothrin co-treated with Allethrins] affects testosterone biosynthetic process, in Serum (PMID 34896426)
- [[cypermethrin co-treated with decamethrin co-treated with fenvalerate co-treated with cyhalothrin co-treated with Allethrins] affects testosterone biosynthetic process] which results in decreased abundance of Testosterone, in Serum (PMID 34896426)
- [[fenvalerate co-treated with Allethrins co-treated with cypermethrin co-treated with decamethrin co-treated with cyhalothrin] affects testosterone biosynthetic process] which results in decreased abundance of Testosterone, in Serum (PMID 36053783)
- [cypermethrin co-treated with decamethrin co-treated with fenvalerate co-treated with cyhalothrin co-treated with Allethrins] results in decreased testosterone dehydrogenase [NAD(P)] activity, in Testis (PMID 33396045)
- [cypermethrin co-treated with decamethrin co-treated with fenvalerate co-treated with cyhalothrin co-treated with Allethrins] affects triglyceride metabolic process, in Serum (PMID 33396045, 35678313)
- [[cypermethrin co-treated with decamethrin co-treated with fenvalerate co-treated with cyhalothrin co-treated with Allethrins] affects triglyceride metabolic process] which affects the abundance of Triglycerides, in Serum (PMID 35678313)
- [[cypermethrin co-treated with decamethrin co-treated with fenvalerate co-treated with cyhalothrin co-treated with Allethrins] affects triglyceride metabolic process] which results in increased abundance of Triglycerides, in Serum (PMID 33396045)
- fenvalerate affects triglyceride metabolic process, in Serum (PMID 30307764)
- [fenvalerate affects triglyceride metabolic process] which results in increased abundance of Triglycerides, in Serum (PMID 30307764)
